One subsystem of Ankrah2021 - Genome scale metabolic model of Drosophila gut microbe Acetobacter tropicalis (BioModels MODEL2002040004), a genome-scale metabolic model of Acetobacter tropicalis: 2 reactions and 7 genes.

1. Aminobutyraldehyde dehydrogenase, EC 1.2.1.3
   4-Aminobutanal + H2O + Nicotinamide adenine dinucleotide => 4-Aminobutanoate + 2 H+ + Nicotinamide adenine dinucleotide - reduced  (cytoplasm)
   Genes: AtDm6_2803 or AtDm6_2561 or AtDm6_1947 or AtDm6_3195 or AtDm6_3307 or AtDm6_2557 or AtDm6_1172

2. Beta-Aminopropion aldehyde NAD+ oxidoreductase, EC 1.2.1.3
   beta-Alanine + 2 H+ + Nicotinamide adenine dinucleotide - reduced <=> 3 Aminopropanal + H2O + Nicotinamide adenine dinucleotide  (cytoplasm)
   Genes: AtDm6_1172 or AtDm6_2557 or AtDm6_2561 or AtDm6_1172

Subsystem: beta-Alanine metabolism